Compound: Tebupirimfos
KEGG compound C18692
Also called: Tebupirimphos

## Properties
- Formula: C13H23N2O3PS
- Exact mass: 318.1167
- Mol weight: 318.3721

## Classification
- Pesticides > Pesticides > Insecticides > Organophosphorus insecticides

## Cross-references
- CAS: 96182-53-5
- PubChem: 124489366
- ChEBI: 38951
